felinoid A biosynthetic gene cluster (FunBGCs FBGC00668)

Organism: Beauveria felina SYSU-MS7908
Core enzymes: PT (UbiA), PT (DMATS)

Genes, in cluster order
- felA (Beafel__000130; Beafel_:cds.g130.t1): short-chain dehydrogenase/reductase FelA
- felB (Beafel__000131; Beafel_:cds.g131.t1): cupin domain-containing protein FelB
- felC (Beafel__000132; Beafel_:cds.g132.t1): short-chain dehydrogenase/reductase FelC
- felD (Beafel__000133; Beafel_:cds.g133.t1): FAD-linked oxidoreductase FelD
- felE (Beafel__000134; Beafel_:cds.g134.t1): DMATS-type prenyltransferase FelE
- felF (Beafel__000135; Beafel_:cds.g135.t1): FAD-dependent monooxygenase FelF
- felG (Beafel__000136; Beafel_:cds.g136.t1): SnoaL-like domain-containing protein FelG
- felH (Beafel__000137; Beafel_:cds.g137.t1): acetyltransferase FelH
- felI (Beafel__000138; Beafel_:cds.g138.t1): cytochrome P450 monooxygenase FelI
- felJ (Beafel__000139; Beafel_:cds.g139.t1): UbiA-like prenyltransferase FelJ
- felK (Beafel__000140; Beafel_:cds.g140.t1): phenylalanine ammonia-lyase FelK
- felM (Beafel__000141; Beafel_:cds.g141.t1): FAD-dependent monooxygenase FelM
- felN (Beafel__000142; Beafel_:cds.g142.t1): cytochrome P450 monooxygenase FelN
- felO (Beafel__000143; Beafel_:cds.g143.t1): cupin domain-containing protein FelO

References: PMID 37543015, doi:10.1016/j.bioorg.2023.106715